Caption: Necroptosis pathway (A) and its role in cancer immunity (B)
Paper: A Novel Prognostic Signature Associated with Immunotherapeutic Response for Hepatocellular Carcinoma. Xinmin Jin, et al. Front Surg. 2022;9:905897. PMC9294469, F1
Pathway figure: Novel Prognostic Signature Associated with Immunotherapeutic Response for Hepatocellular Carcinoma
